Caption: Reverse electron transfer (RET) as a new ROS-based mitochondrial signaling pathway. The redox state of the CoQ pool determines electron leak and superoxide production and can be used by mitochondria as a signaling mechanism. Since RET is sensitive to changes in electron flow and membrane potential, it can be used to detect changes in energy supply and fine-tune cell metabolism. For example, an increase in the availability fatty acid alters the NADH:FADH2 ratio from 5:1 to 2:1 and in response levels of CI are reshuffled by ROS produced via RET (RET-ROS) (Guaras et al., ).
Paper: Role of Mitochondrial Reverse Electron Transport in ROS Signaling: Potential Roles in Health and Disease. Filippo Scialò, et al. Front Physiol. 2017;8:428. PMC5486155, F2
Pathway figure: Reverse electron transfer (RET) as a new ROS-based mitochondrial signaling pathway
